Text mining of the figure suggests these Homo sapiens genes: STAT3, JAK3, EPO, IL2RB
Text mining of the figure suggests these Mus musculus genes: Stat3, Jak3, Epor, Epo, Jak2, Gh

Caption: Receptors that signal through a JAK‐Direct pathway (A) hIL‐6R, (B) hIL‐4R, (C) hEPO‐R, (D) hGH‐R, (E) hIL‐7R and (F) hIL‐2R signal through a classical JAK‐STAT signalling pathway as well as an alternative pathway that is dependent on a JAK‐direct interaction between STAT proteins and JAKs. Graphs are not to scale
Paper: JAK/STAT: Why choose a classical or an alternative pathway when you can have both?. Léna Puigdevall, et al. J Cell Mol Med. 2022 Apr;26(7):1865-1875. PMC8980962, F5
Pathway figure: JAK/STAT: Why choose a classical or an alternative pathway when you can have both?
